MNXR185874: receptor protein serine/threonine kinase

Reaction: Receptor-protein-Ser-or-Thr (MNXM1091475) + ATP (MNXM3) = Receptor-Protein-Ser-or-Thr-phosphate (MNXM1091477) + H(+) (MNXM1) + ADP (MNXM40333)
Mass and charge balanced.
EC numbers: 2.7.11.30 (receptor protein serine/threonine kinase)

The same reaction in each source database:
- ModelSEED rxn44682: ATP + Receptor-protein-Ser-or-Thr = ADP + H+ + Receptor-Protein-Ser-or-Thr-phosphate
